HER2 overexpression renders human breast cancers sensitive to PARP inhibition independently of any defect in homologous recombination DNA repair
HER2 overexpression renders human breast cancers sensitive to PARP inhibition independently of any defect in homologous recombination DNA repair. Somaira Nowsheen, et al. Cancer Res. ;72(18):4796-4806. PMC3458582, F7

HER2 overexpression confers oncogenic addiction to NFκB-mediated signaling pathway. HER2 activates IKKα which in turn phosphorylates and dissociates the NFκB and IκBα complex. IκBα is subsequently degraded by the proteasome while NFκB translocates to the nucleus to activate pro-survival pathways. PARP is a coactivator of NFκB and thus inhibition of PARP abrogates NFκB-mediated transcription, which subsequently inhibits the oncogenic pathway to which HER2+ breast cancer cells may be addicted.

Automatic matches of the figure's words to Homo sapiens gene names (unchecked): PARP16, NFKB2, NFKB1, TIPARP, PARP12, PARP6, PARP14, TNKS, NFKBIA, PARP3, CHUK, PARP15, PARP9, REL, PARP8, PARP11, IKBKB, TNKS2, PARP10, IKBKG, RELB, ERBB2, PARP1, PARP4, PARP2, RELA
